Inhibition of Wnt6 by Sfrp2 regulates adult cardiac progenitor cell differentiation by differential modulation of Wnt pathways
Inhibition of Wnt6 by Sfrp2 regulates adult cardiac progenitor cell differentiation by differential modulation of Wnt pathways. Jeffrey Schmeckpeper, et al. J Mol Cell Cardiol. ;85:215-225. PMC4838816, F7

Sfrp2 binds and inhibits Wnt6 signaling through the canonical pathway leading to cell cycle arrest. This inhibition of canonical pathway activates JNK and non–canonical/PCP downstream pathways which in turn induce expression of cardiac transcription factors priming CPC for differentiation. Sfrp2 binding to Wnt6 could further facilitate binding and activation of non-canonical Wnt signaling (grey font and arrows).

Candidate Mus musculus genes, from OCR of the figure and alias matching: Wnt6, Wnt5a, Ctnnb1
